DIHYDROFOLATE-GLU-N (cpd36824) in ModelSEED biochemistry

formula C19H19N7O5R, charge -1; SMILES *C(=O)CC[C@H](NC(=O)c1ccc(NCC2=Nc3c(nc(N)[nH]c3=O)NC2)cc1)C(=O)[O-]

Synonyms: a 7,8-dihydrofolate; a dihydropteroate glutamate

MetaCyc DIHYDROFOLATE-GLU-N

Formed in:
- NADP + THF-GLU-N <=> NADPH + H+ + DIHYDROFOLATE-GLU-N (rxn41508, EC 1.5.1.3)
- H2O + GTP + Taurine + Acceptor + METHYLENE-THF-GLU-N + tRNA-uridines <=> Phosphate + GDP + 2 H+ + Donor-H2 + tRNA-containing-5-taurinomethyluridine + DIHYDROFOLATE-GLU-N (rxn45371)
- H2O + Glycine + GTP + Acceptor + METHYLENE-THF-GLU-N + tRNA-2-thiouridine34 <=> Phosphate + GDP + 2 H+ + Donor-H2 + tRNA-containing-5-CarbMeAminome-2-ThioU + DIHYDROFOLATE-GLU-N (rxn45404)
- H2O + Glycine + GTP + Acceptor + METHYLENE-THF-GLU-N + tRNA-uridine34 <=> Phosphate + GDP + 2 H+ + 5-carbo-me-ami-me-ur-34-tRNALeu + Donor-H2 + DIHYDROFOLATE-GLU-N (rxn47418)
- dUMP + METHYLENE-THF-GLU-N <=> dTMP + DIHYDROFOLATE-GLU-N (rxn47426, EC 2.1.1.45)
- dCMP + METHYLENE-THF-GLU-N <=> Deoxy-5-methylcytidylate + DIHYDROFOLATE-GLU-N (rxn47912, EC 2.1.1.54)
- H2O + NH3 + GTP + METHYLENE-THF-GLU-N + tRNA-2-thiouridine34 <=> Phosphate + GDP + 3 H+ + tRNA-Containing-5AminoMe-2-ThioUrdines + DIHYDROFOLATE-GLU-N (rxn48194)
Consumed in:
- NADP + DIHYDROFOLATE-GLU-N <=> NADPH + H+ + Folates (rxn46781)
- ATP + Formate + DIHYDROFOLATE-GLU-N <=> ADP + Phosphate (rxn47184, EC 6.3.4.17)